MNXR175075: xenobiotic-transporting ATPase

Reaction: methymycin [side 1] + H(+) [side 2] + ADP [side 2] + phosphate [side 2] = methymycin [side 2] + ATP [side 2] + H2O [side 2]
Mass and charge balanced. Transport between compartments.
EC numbers: 3.6.3.44 (Transferred entry: 7.6.2.2)

The same reaction in each source database:
- ModelSEED rxn18772 (xenobiotic-transporting ATPase; 3.6.3.44-RXN.ce.metaexp.CPD-13832_CPD-13832; ATP phosphohydrolase (steroid-exporting); ATP phosphohydrolase (xenobiotic-exporting); MDR protein; P-glycoprotein; PDR protein; multidrug-resistance protein; pleiotropic-drug-resistance protein; steroid-transporting ATPase): H2O [inside] + ATP [inside] + Methymycin [inside] = ADP [inside] + Phosphate [inside] + H+ [inside] + Methymycin [outside]
